Pathway figure: Proposed alditol biosynthetic pathway in U
Paper: Cryoprotectant Biosynthesis and the Selective Accumulation of Threitol in the Freeze-tolerant Alaskan Beetle, Upis ceramboides. Kent R. Walters, et al. J Biol Chem. 2009 Jun 19;284(25):16822-16831. PMC2719318, F1

Caption: Proposed alditol biosynthetic pathway in U. ceramboides. Metabolic scheme showing glycolysis and the pentose phosphate pathway. Biosynthetic pathway leading to threitol is in bold. Bold numbers indicate alternative metabolism pathways of E4P discussed under “Discussion.” Question marks indicate uncertainty associated with the mechanism of conversion of E4P to T4P. Eol4P, erythritol 4-phosphate; G6P, glucose 6-phosphate; F6P, fructose 6-phosphate; GAP, glyceraldehyde phosphate; Ru5P, ribulose 5-phosphate; Xu5P, xylulose 5-phosphate; Tol4P, threitol 4-phosphate. Ribulose 5-phosphate may first be isomerized to ribose 5-phosphate or reduced directly and dephosphorylated to form ribitol.
